Organism: Ehrlichia canis (strain Jake)

Sub-pathway: heme O from protoheme
Step 1 of 1: Protoheme IX farnesyltransferase, gene ctaB (Ecaj_0811), UniProt Q3YR13, EC 2.5.1.141
  heme b + (2E,6E)-farnesyl diphosphate + H2O = Fe(II)-heme o + diphosphate [RHEA:28070]
  Location: Cell inner membrane; Multi-pass membrane protein
  Function: Converts heme B (protoheme IX) to heme O by substitution of the vinyl group on carbon 2 of heme B porphyrin ring with a hydroxyethyl farnesyl side group.
  Evidence for the pathway: by sequence model

Pathway: heme O biosynthesis (porphyrin-containing compound metabolism) in Ehrlichia canis (strain Jake).
